Growth hormone signaling pathway(JAK2 STAT5) ( Growth hormone signaling(JAK2 STAT5) )
Source: INOH, through Pathway Commons. Organism: Homo sapiens.
The pairs below are inferred automatically from reactions and complexes. Any citations are for those, not for the pair itself. Where INOH names a whole class, such as kinases, every member is listed, tested or not.

Binary relations derived from the pathway's reactions:
- JAK2 changes the state of GHR [PMID 3349036, 7535764, 7545168, 7691587, 8063815, 8343952 and 9 more]; STAT5A [PMID 7521688, 7537213, 7608147, 7720707, 7744007, 8197455 and 182 more]; STAT5B [PMID 7521688, 7537213, 7608147, 7720707, 7744007, 8197455 and 51 more].
- JAK2 controls phosphorylation of GHR [PMID 15125881, 15541651, 16112592]; STAT5A [PMID 7537213, 7720707, 8671609, 8977232, 9153303, 9389692 and 147 more]; STAT5B [PMID 7537213, 7720707, 8671609, 8977232, 9153303, 9389692 and 15 more].
- PTPN11 controls phosphorylation of GHR [PMID 15125881].
- Found in complexes with one another: GHR, JAK2, STAT5A, STAT5B [PMID 12039028, 14564341, 14681455, 15125881, 15541651, 15561601 and 3 more].
- Found in complexes with one another: GH1, GHR, JAK2 [PMID 16112592].
- Found in complexes with one another: GHR, JAK2, SOCS1 [PMID 14607831, 15734145].
- Found in complexes with one another: GHR, JAK2, SOCS2 [PMID 15734145].
- Found in complexes with one another: GHR, JAK2, SOCS3 [PMID 15541651, 16112592].

Genes (9): GH1, GHR, JAK2, PTPN11, SOCS1, SOCS2, SOCS3, STAT5A, STAT5B